Pathway: selenocysteinyl-tRNA(Sec) biosynthesis
Organism: Shigella flexneri

Class: Aminoacyl-tRNA biosynthesis

Sub-pathway: L-seryl-tRNA(Sec) from L-serine and tRNA(Sec)
Step 1 of 1: Serine--tRNA ligase, gene serS (SF0852), UniProt P0A8L4, EC 6.1.1.11
  tRNA(Ser) + L-serine + ATP = L-seryl-tRNA(Ser) + AMP + diphosphate + H(+) [RHEA:12292]
  tRNA(Sec) + L-serine + ATP = L-seryl-tRNA(Sec) + AMP + diphosphate + H(+) [RHEA:42580]
  Location: Cytoplasm
  Evidence for the pathway: by sequence model

Sub-pathway: selenocysteinyl-tRNA(Sec) from L-seryl-tRNA(Sec) (bacterial route)
Step 1 of 1: L-seryl-tRNA(Sec) selenium transferase, gene selA (SF3629), UniProt Q83J28, EC 2.9.1.1
  L-seryl-tRNA(Sec) + selenophosphate + H(+) = L-selenocysteinyl-tRNA(Sec) + phosphate [RHEA:22728]
  Cofactors: pyridoxal 5'-phosphate
  Location: Cytoplasm
  Evidence for the pathway: by sequence model
